SBML model, repository sybila/biodivine-boolean-models: CD4+ T Cell Differentiation and Plasticity

Publication: PMID 26090929

CD4+ T cells orchestrate the adaptive immune response in vertebrates. While both experimental and modeling work has been conducted to understand the molecular genetic mechanisms involved in CD4+ T cell responses and fate attainment, the dynamic role of intrinsic (produced by CD4+ T lymphocytes) versus extrinsic (produced by other cells) components remains unclear, and the mechanistic and dynamic understanding of the plastic responses of these cells remains incomplete. In this work, we studied a regulatory network for the core transcription factors involved in CD4+ T cell-fate attainment. We first show that this core is not sufficient to recover common CD4+ T phenotypes. We thus postulate a minimal Boolean regulatory network model derived from a larger and more comprehensive network that is based on experimental data. The minimal network integrates transcriptional regulation, signaling pathways and the micro-environment. This network model recovers reported configurations of most of the characterized cell types (Th0, Th1, Th2, Th17, Tfh, Th9, iTreg, and Foxp3-independent T regulatory cells). This transcriptional-signaling regulatory network is robust and recovers mutant configurations that have been reported experimentally. Additionally, this model recovers many of the plasticity patterns documented for different T CD4+ cell types, as summarized in a cell-fate map. We tested the effects of various micro-environments and transient perturbations on such transitions among CD4+ T cell types. Interestingly, most cell-fate transitions were induced by transient activations, with the opposite behavior associated with transient inhibitions. Finally, we used a novel methodology was used to establish that T-bet, TGF-β and suppressors of cytokine signaling proteins are keys to recovering observed CD4+ T cell plastic responses. In conclusion, the observed CD4+ T cell-types and transition patterns emerge from the feedback between the intrinsic or intracellular regulatory core and the micro-environment. We discuss the broader use of this approach for other plastic systems and possible therapeutic interventions.

Compartments: extracellular; cytosol

Species
- IFNGe [extracellular]: symbol S_1; fixed. Name: Interferon gamma - environmental Gene Name: IFNG UNIPROT ID: P01579 Gene ID: 3458
- IL21e [extracellular]: symbol S_2; fixed. Name: Interleukin-21 - environmental Gene Name: IL21 UNIPROT ID: Q9HBE4 Gene ID: 59067
- IL4e [extracellular]: symbol S_5; fixed. Name: Interleukin-4 - environmental Gene Name: IL4 UNIPROT ID: P05112 Gene ID: 3565
- TGFBe [extracellular]: symbol S_10; fixed. Name: Transforming growth factor beta-1 - environmental Gene Name: TGFB1 UNIPROT ID: P01137 Gene ID: 7040
- IL10e [extracellular]: symbol S_15; fixed. Name: Interleukin-10 - environmental Gene Name: IL10 UNIPROT ID: P22301 Gene ID: 3586
- IL2e [extracellular]: symbol S_18; fixed. Name: Interleukin-2 - environmental Gene Name: IL2 UNIPROT ID: P60568 Gene ID: 3558
- RORGT [cytosol]: symbol S_3; initial 0; levels 0-1. Name: Nuclear receptor ROR-gamma Gene Name: RORC UNIPROT ID: P51449 Gene ID: 6097
- IFNG [cytosol]: symbol S_4; initial 0; levels 0-1. Name: Interferon gamma Gene Name: IFNG UNIPROT ID: P01579 Gene ID: 3458
- BCL6 [cytosol]: symbol S_6; initial 0; levels 0-1. Name: B-cell lymphoma 6 protein Gene Name: BCL6 UNIPROT ID: P41182 Gene ID: 604
- GATA3 [cytosol]: symbol S_7; initial 0; levels 0-1. Name: Trans-acting T-cell-specific transcription factor GATA-3 Gene Name: GATA3 UNIPROT ID: P23771 Gene ID: 2625
- TBET [cytosol]: symbol S_8; initial 0; levels 0-1. Name: T-box transcription factor TBX21 Gene Name: TBX21 UNIPROT ID: Q9UL17 Gene ID: 30009
- IL2 [cytosol]: symbol S_9; initial 0; levels 0-1. Name: Interleukin-2 Gene Name: IL2 UNIPROT ID: P60568 Gene ID: 3558
- IL21 [cytosol]: symbol S_11; initial 0; levels 0-1. Name: Interleukin-21 Gene Name: IL21 UNIPROT ID: Q9HBE4 Gene ID: 59067
- IL9 [cytosol]: symbol S_12; initial 0; levels 0-1. Name: Interleukin-9 Gene Name: IL9 UNIPROT ID: P15248 Gene ID: 3578
- IL10 [cytosol]: symbol S_13; initial 0; levels 0-1. Name: Interleukin-10 Gene Name: IL10 UNIPROT ID: P22301 Gene ID: 3586
- IL4 [cytosol]: symbol S_14; initial 0; levels 0-1. Name: Interleukin-4 Gene Name: IL4 UNIPROT ID: P05112 Gene ID: 3565
- TGFB [cytosol]: symbol S_16; initial 0; levels 0-1. Name: Transforming growth factor beta-1 Gene Name: TGFB1 UNIPROT ID: P01137 Gene ID: 7040
- FOXP3 [cytosol]: symbol S_17; initial 0; levels 0-1. Name: Forkhead box protein P3 Gene Name: FOXP3 UNIPROT ID: Q9BZS1 Gene ID: 50943

Logical rules
- RORGT [cytosol]: level 1 if S_11 = 1 and S_16 = 1 and not (S_6 = 1 or S_17 = 1 or S_8 = 1 or S_7 = 1); otherwise 0
   inputs: TBET [cytosol] (inhibits), IL21 [cytosol] (activates), TGFB [cytosol] (activates), FOXP3 [cytosol] (inhibits), GATA3 [cytosol] (inhibits), BCL6 [cytosol] (inhibits)
   IL21 activates RORGT in conjunction with TGFB. BCL6, FOXP3, GATA3, and TBET are inhibitors of RORGT which express dominance over IL21.
- IFNG [cytosol]: level 1 if S_8 = 1 and not (S_11 = 1 or S_12 = 1 or S_6 = 1 or S_7 = 1 or S_16 = 1 or S_13 = 1 or S_14 = 1) or S_1 = 1 and not (S_11 = 1 or S_12 = 1 or S_13 = 1 or S_14 = 1) or S_4 = 1 and not (S_11 = 1 or S_12 = 1 or S_6 = 1 or S_7 = 1 or S_16 = 1 or S_13 = 1 or S_14 = 1); otherwise 0
   inputs: TBET [cytosol] (activates), IL21 [cytosol] (inhibits), IL9 [cytosol] (inhibits), TGFB [cytosol] (inhibits), IFNG [cytosol] (activates), IL10 [cytosol] (inhibits), GATA3 [cytosol] (inhibits), IFNGe [extracellular] (activates), BCL6 [cytosol] (inhibits), IL4 [cytosol] (inhibits)
   TBET, IFNG, and IFNGe activate IFNG. TGFB, BCL6, and GATA3 are inhibitors of IFNG which express dominance over IFNG and TBET. IL10, IL21, IL4, and IL9 are negative regulators of IFNG which express dominance over IFNG, IFNGe, and TBET.
- BCL6 [cytosol]: level 1 if S_11 = 1 and not (S_8 = 1 or S_9 = 1 or S_16 = 1); otherwise 0
   inputs: TBET [cytosol] (inhibits), IL21 [cytosol] (activates), TGFB [cytosol] (inhibits), IL2 [cytosol] (inhibits)
   IL21 activates BCL6. IL2, TBET, and TGFB are negative regulators of BCL6 that express dominance over IL21.
- GATA3 [cytosol]: level 1 if S_7 = 1 and not (S_8 = 1 or S_6 = 1 or S_4 = 1 or S_16 = 1 or S_11 = 1) or S_14 = 1 and S_9 = 1 and not (S_8 = 1 or S_6 = 1 or S_4 = 1 or S_16 = 1 or S_11 = 1); otherwise 0
   inputs: TBET [cytosol] (inhibits), TGFB [cytosol] (inhibits), IL21 [cytosol] (inhibits), IFNG [cytosol] (inhibits), GATA3 [cytosol] (activates), BCL6 [cytosol] (inhibits), IL2 [cytosol] (activates), IL4 [cytosol] (activates)
   GATA3 activates itself. IL2 is a positive regulator of GATA3 which acts in conjunction with IL4. BCL6, IFNG, IL21, TBET, and TGFB are all inhibitors of GATA3 which express dominance over GATA3 and IL4.
- TBET [cytosol]: level 1 if S_8 = 1 and not (S_12 = 1 or S_14 = 1 or S_11 = 1 or S_7 = 1 or S_6 = 1) or S_4 = 1 and not (S_12 = 1 or S_14 = 1 or S_11 = 1 or S_7 = 1 or S_6 = 1); otherwise 0
   inputs: TBET [cytosol] (activates), IL9 [cytosol] (inhibits), IL21 [cytosol] (inhibits), IFNG [cytosol] (activates), GATA3 [cytosol] (inhibits), BCL6 [cytosol] (inhibits), IL4 [cytosol] (inhibits)
   TBET and IFNG activate TBET. BCL6, GATA3, IL21, IL4, and IL9 are inhibitors of TBET which express dominance over IFNG and TBET.
- IL2 [cytosol]: level 1 if S_18 = 1 and not (S_4 = 1 or S_13 = 1 or S_11 = 1) or S_9 = 1 and not (S_4 = 1 or S_17 = 1 or S_13 = 1 or S_11 = 1); otherwise 0
   inputs: IL21 [cytosol] (inhibits), IL2e [extracellular] (activates), IFNG [cytosol] (inhibits), IL10 [cytosol] (inhibits), FOXP3 [cytosol] (inhibits), IL2 [cytosol] (activates)
   IL2 and IL2e are both positive regulators of IL2. IL21, IL10, and IFNG inhibit IL2 and express dominance over IL2 and IL2e. FOXP3 is a negative regulator of IL2 which also is dominant over IL2.
- IL21 [cytosol]: level 1 if S_2 = 1 and not (S_14 = 1 or S_9 = 1 or S_4 = 1 or S_12 = 1 or S_13 = 1) or S_6 = 1 and not (S_14 = 1 or S_9 = 1 or S_4 = 1 or S_12 = 1 or S_13 = 1) or S_11 = 1 and not (S_14 = 1 or S_9 = 1 or S_4 = 1 or S_12 = 1 or S_13 = 1) or S_3 = 1 and not (S_14 = 1 or S_9 = 1 or S_4 = 1 or S_12 = 1 or S_13 = 1); otherwise 0
   inputs: IL21 [cytosol] (activates), IL9 [cytosol] (inhibits), IFNG [cytosol] (inhibits), IL10 [cytosol] (inhibits), IL21e [extracellular] (activates), RORGT [cytosol] (activates), BCL6 [cytosol] (activates), IL2 [cytosol] (inhibits), IL4 [cytosol] (inhibits)
   RORGT, BCL6, IL21, and IL21e are positive regulators of IL21. IL4, IL9, IL2, IL10, and IFNG are negative regulators of IL21 that express dominance over BCL6, RORGT, IL21, and IL21e.
- IL9 [cytosol]: level 1 if S_14 = 1 and (S_16 = 1 or S_13 = 1 and S_9 = 1) and not (S_4 = 1 or S_11 = 1); otherwise 0
   inputs: TGFB [cytosol] (activates), IL21 [cytosol] (inhibits), IFNG [cytosol] (inhibits), IL10 [cytosol] (activates), IL2 [cytosol] (activates), IL4 [cytosol] (activates)
   IL4 activates IL9 in the presence of TGFB, or in conjunction with either IL10 or IL2. IFNG and IL21 are inhibitors of IL9 which express dominance over IL4.
- IL10 [cytosol]: level 1 if S_13 = 1 and (S_11 = 1 or S_16 = 1 or S_4 = 1 or S_7 = 1) or S_15 = 1; otherwise 0
   inputs: IL21 [cytosol] (activates), TGFB [cytosol] (activates), IFNG [cytosol] (activates), IL10e [extracellular] (activates), IL10 [cytosol] (activates), GATA3 [cytosol] (activates)
   IL10 activates itself in conjunction with either GATA3, IFNG, IL21, or TGFB. IL10e also activates IL10.
- IL4 [cytosol]: level 1 if S_5 = 1 and not (S_4 = 1 or S_11 = 1) or S_7 = 1 and (S_9 = 1 or S_14 = 1) and not (S_8 = 1 or S_4 = 1 or S_11 = 1); otherwise 0
   inputs: TBET [cytosol] (inhibits), IL21 [cytosol] (inhibits), IFNG [cytosol] (inhibits), GATA3 [cytosol] (activates), IL2 [cytosol] (activates), IL4e [extracellular] (activates), IL4 [cytosol] (activates)
   IL4e activates IL4. GATA3 is a positive regulator of IL4 which acts in conjunction with either IL2 or IL4. IFNG and IL21 are inhibitors of IL4 which express dominance over IL4e and GATA3. TBET is a negative regulator of IL4 which is dominant over GATA3.
- TGFB [cytosol]: level 1 if S_10 = 1 or S_17 = 1 and not (S_11 = 1) or S_16 = 1 and not (S_11 = 1); otherwise 0
   inputs: TGFB [cytosol] (activates), IL21 [cytosol] (inhibits), FOXP3 [cytosol] (activates), TGFBe [extracellular] (activates)
   FOXP3, TGFB, and TGFBe all activate TGFB. IL21 is a negative regulator of TGFB which expresses dominance over FOXP3 and TGFB.
- FOXP3 [cytosol]: level 1 if S_9 = 1 and (S_16 = 1 or S_17 = 1) and not (S_3 = 1 or S_11 = 1); otherwise 0
   inputs: TGFB [cytosol] (activates), IL21 [cytosol] (inhibits), FOXP3 [cytosol] (activates), RORGT [cytosol] (inhibits), IL2 [cytosol] (activates)
   IL2 activates FOXP3 in conjunction with either FOXP3 or TGFB. IL21 and RORGT inhibit FOXP3 and express dominance over IL2.